Dimethyl ether: biotransformation pathway (enviPath, EAWAG-BBD)

Dimethyl ether, also known as methyl ether or wood ether, is a colorless gas that has been used in refrigeration applications. If oxygenated on one of the carbon atoms, it will undergo spontaneous decomposition to methanol and formaldehyde. This has been demonstrated to be catalyzed by a nitrifying bacterium expressing ammonia monooxygenase. Dimethyl ether has also been shown to be oxidized by methanotrophic bacteria but it does not serve as a growth substrate for those bacteria [http://www.ncbi.nlm.nih.gov/pubmed/6802804|(Meyers, 1982).]